KRT17
Type: protein
Organism: Homo sapiens
Identifier: Q04695
Protein name: Keratin, type I cytoskeletal 17

Curated causal relations that act on it:
- IL17A (Interleukin-17A) increases the expression of KRT17 by transcriptional regulation (indirect).
  Evidence (PMID 21796151; Homo sapiens, keratinocyte): IL-17A upregulates keratin 17 expression in keratinocytes through STAT1- and STAT3-dependent mechanisms.
- STAT1 (Signal transducer and activator of transcription 1-alpha/beta) increases the expression of KRT17 by transcriptional regulation (indirect).
  Evidence (PMID 21796151; Homo sapiens): IL-17A upregulates keratin 17 expression in keratinocytes through STAT1- and STAT3-dependent mechanisms.
- STAT3 (Signal transducer and activator of transcription 3) increases the expression of KRT17 by transcriptional regulation (indirect).
  Evidence (PMID 21796151; Homo sapiens, keratinocyte): IL-17A upregulates keratin 17 expression in keratinocytes through STAT1- and STAT3-dependent mechanisms.